One subsystem of OptFlux repository model iTZ479, a genome-scale metabolic model of Thermotoga maritima MSB8: 2 reactions and 2 genes.

reaction | equation | compartment | EC | gene rule | PMID
Maltodextrin glucosidase (maltotetraose) | H2O + Maltotetraose => D-Glucose + Maltotriose | cytoplasm | - | TM_1835 | -
Maltodextrin glucosidase (maltotriose) | H2O + Maltotriose => D-Glucose + Maltose | cytoplasm | 3.2.1.20 | TM_1835 or TM_1438 | -

Genes: TM_1835, TM_1438

Subsystem: Maltose Metabolism